Category: Meningitis, Meningococcal, Serogroup C
Organism: Homo sapiens
Source: DisGeNet, disease

Members (3):
1. C9, CFP, SLC11A1